IL10RA+IL10RB
Organism: Homo sapiens
Identifier: complex of Q08334_Q13651

Regulation collected from pathway and interaction resources:
1. IL10 (Interleukin-10) acts on IL10RA+IL10RB [CellChatDB, CellPhoneDB, DLRP, HPMR, ICELLNET; PMID 10231374, 11485736, 11717514, 12974481, 7759550, 8248239, 8897595, 9312047, 10347215, 15032600]

Intercellular roles and location: cell surface, extracellular, plasma membrane, plasma membrane transmembrane, receptor, transmembrane